Kinetic measurements of one enzymatic reaction
Homo sapiens: adenylate kinase (EC 2.7.4.3). Source: Adenosine triphosphate-adenosine-5`-monophosphate phosphotransferase from normal  human liver mitochondria. Isolation, chemical properties, and immunochemical comparison with Duchenne dystrophic serum aberrant adenylate kinase (PMID 6182143).
  - forward direction; tissue liver; Kd(AMP-alpha-S) 0.000186 M, concentration(AMP-alpha-S) 0.001 M, concentration(ATP) 0.003 M, specific enz. activity 0.00467 mol s^-1 g^-1, Vmax 0.006833 mol s^-1 g^-1

Reaction: ATP + AMP-alpha-S <-> ADP + ADP-alpha-S (SABIO-RK)